Complex: Slam-SAP-FynT complex
Species: Mus musculus
Database: CORUM
Description: The mutation of SAP (SAP R78A) did not affect the levels of SAP or the aptitude of SAP to associate with SLAM, a receptor involved in TH2 regulation. However, it eliminated the ability of SAP to recruit FynT and to promote SLAM-mediated protein tyrosine phosphorylation. The authors showed that the SLAM-SAP-FynT cascade is pivotal in TH2 cytokine production.
Functions: signaling; response to stimulus; cytokine activity
Disease: Sh2d1a is involved in X-linked lymphoproliferative syndrome.
Purification: coimmunoprecipitation
Reference: PMID 15539156

Subunits (3):
- Sh2d1a (SH2 domain containing 1A): SH2 domain-containing protein 1A
- Slamf1 (signaling lymphocytic activation molecule family member 1): Signaling lymphocytic activation molecule
- Fyn (Fyn proto-oncogene, Src family tyrosine kinase): Tyrosine-protein kinase Fyn
